Prkch (MGI:MGI:97600)
Organism: Mus musculus
Type: Gene Ontology causal activity model

Other statements:
- Prkch (located in cell-cell junction) [PMID 23793062]